Organism: Shigella boydii serotype 4 (strain Sb227)

Member: Cysteine desulfuration protein SufE, gene sufE (SBO_1451), UniProt Q321D8
  Location: Cytoplasm
  Function: Participates in cysteine desulfuration mediated by SufS. Cysteine desulfuration mobilizes sulfur from L-cysteine to yield L-alanine and constitutes an essential step in sulfur metabolism for biosynthesis of a variety of sulfur-containing biomolecules. Functions as a sulfur acceptor for SufS, by mediating the direct transfer of the sulfur atom from the S-sulfanylcysteine of SufS, an intermediate product of cysteine desulfuration process.
  Evidence for the pathway: by sequence model
Member: Cysteine desulfurase, gene sufS (SBO_1450), UniProt Q321D9, EC 2.8.1.7, 4.4.1.16
  (sulfur carrier)-H + L-cysteine = (sulfur carrier)-SH + L-alanine [RHEA:43892]
  L-selenocysteine + AH2 = hydrogenselenide + L-alanine + A + H(+) [RHEA:11632]
  Cofactors: pyridoxal 5'-phosphate
  Location: Cytoplasm
  Function: Cysteine desulfurases mobilize the sulfur from L-cysteine to yield L-alanine, an essential step in sulfur metabolism for biosynthesis of a variety of sulfur-containing biomolecules. Component of the suf operon, which is activated and required under specific conditions such as oxidative stress and iron limitation. Acts as a potent selenocysteine lyase in vitro, that mobilizes selenium from L-selenocysteine. Selenocysteine lyase activity is however unsure in vivo.
  Evidence for the pathway: by sequence model

Pathway: iron-sulfur cluster biosynthesis (cofactor biosynthesis) in Shigella boydii serotype 4 (strain Sb227).
